# 4-Methyl-3-oxoadipate-enol-lactone + H2O <=> 4-Methyl-3-oxoadipate
KEGG reaction R09226

[Equation]
4-Methyl-3-oxoadipate-enol-lactone + H2O <=> 4-Methyl-3-oxoadipate

[Compounds]
H2O (C00001, H2O)
4-Methyl-3-oxoadipate-enol-lactone (C18311, C7H8O4)
4-Methyl-3-oxoadipate (C18312, C7H10O5)

[Substrate-product pairs]
4-Methyl-3-oxoadipate-enol-lactone / 4-Methyl-3-oxoadipate (RC02469)

[Pathways]
Toluene degradation (map00623)
Microbial metabolism in diverse environments (map01120)
Degradation of aromatic compounds (map01220)

[Enzymes]
(EC 3.1.1.-)

[Comment]
4-methyl-3-oxoadipate-enol-lactone hydrolase
